cg2112 regulon
Corynebacterium glutamicum ATCC 13032, CoryneRegNet 7

Repressed targets (3):
Operon starting at cg2789
  - nrdI (cg2787): predicted, PMID 15949864
  - nrdE (cg2786): predicted, PMID 15949864
  - nrdH (cg2789): site tcgctacatgtggtgg and ctactatatgtagtgc and ccacaaagtatagtgt, predicted, PMID 15949864
